Estrogen biosynthesis in Pan troglodytes (Chimpanzee)

Class: Steroid biosynthesis

Member: Estradiol 17-beta-dehydrogenase 1, gene HSD17B1, UniProt Q1WNP0, EC 1.1.1.62
  17beta-estradiol + NAD(+) = estrone + NADH + H(+) [RHEA:24612]
  17beta-estradiol + NADP(+) = estrone + NADPH + H(+) [RHEA:24616]
  Location: Cytoplasm
